Rapamycin Promotes ROS-Mediated Cell Death via Functional Inhibition of xCT Expression in Melanoma Under Gamma-Irradiation
Rapamycin Promotes ROS-Mediated Cell Death via Functional Inhibition of xCT Expression in Melanoma Under γ-Irradiation. Yunseo Woo, et al. Front Oncol. 2021;11:665420. PMC8093631, F8

Activated mTOR signaling induces the secretion of IL-4 in melanomas and YM1 in macrophages in the tumor microenvironment. Secreted YM-1enhances the EEA1-mediated xCT capture via the KEAP1/NRF2 signaling pathway to promote antioxidant mechanisms through GSH in radiotherapy. Therefore, the regulation of mTOR activity using rapamycin could increase tumor sensitivity to γ-radiation-induced ROS by inhibiting the interaction between melanoma and macrophages.
